NCAN: pathway-derived functional interactions
Reactome functional interaction network. Organism: Homo sapiens.

NCAN is acted on by [catalysis] B3GALT6, B3GAT1, B3GAT2, B3GAT3, B4GALT7, CHPF, CHPF2, CHST11, CHST12, CHST13, CHST14, CHST15, CHST3, CHST7, CHST9, CHSY1, CHSY3, CSGALNACT1, CSGALNACT2, DSE, DSEL, UST, XYLT1, XYLT2.
NCAN is functionally linked, without direction, to [same complex, shared input] L1CAM, NCAM1, SDC3, TNC, TNR.
NCAN is functionally linked, without direction, to [shared input] BCAN, BGN, CSPG4, CSPG5, DCN, VCAN.